Gibberellin A12 (cpd08655) in ModelSEED biochemistry

formula C20H26O4, charge -2, mass 330.0; SMILES C=C1C[C@]23C[C@H]1CC[C@H]2[C@]1(C)CCC[C@@](C)(C(=O)[O-])[C@H]1[C@@H]3C(=O)[O-]; InChIKey UJFQJDAESQJXTG-UFUZVNNQSA-L

Synonyms: (1R,2S,3S,4R,8S,9S,12R)-4,8-dimethyl-13-methylidenetetracyclo[10.2.1.0(1,9).0(3,8)]pentadecane-2,4-dicarboxylate; 1beta,4a-dimethyl-8-methylidene-4aalpha,4bbeta-gibbane-1alpha,10beta-dicarboxylate; C20 skeleton; C20-GA skeleton; C20-GAs; C20-gibberellin skeleton; GA12

KEGG C11857; MetaCyc CPD1F-95; ChEBI 58627

Formed in:
- NADPH + O2 + Gibberellin A12 aldehyde => H2O + NADP + Gibberellin A12 (rxn04171, EC 1.14.13.79)
- 3 NADPH + 3 O2 + 2 H+ + Kaurenic acid => 4 H2O + 3 NADP + Gibberellin A12 (rxn23454, EC 1.14.13.79)
- 3 O2 + Kaurenic acid + 3 Reduced flavin <=> 4 H2O + 4 H+ + Gibberellin A12 + 3 Flavin (rxn47102, EC 1.14.14.107)
- O2 + Gibberellin A12 aldehyde + Reduced flavin <=> H2O + 2 H+ + Gibberellin A12 + Flavin (rxn48426)
- H2O + Gibberellin A12 aldehyde + Sulfur-Acceptors <=> 3 H+ + Gibberellin A12 + Donor-H2 (rxn49225)
- O2 + Gibberellin A12 aldehyde + reduced [NADPH--hemoprotein reductase] <=> H2O + 2 H+ + Gibberellin A12 + oxidized [NADPH--hemoprotein reductase] (rxn49498)
- 3 O2 + Kaurenic acid + 3 reduced [NADPH--hemoprotein reductase] <=> 4 H2O + 4 H+ + Gibberellin A12 + 3 oxidized [NADPH--hemoprotein reductase] (rxn50154)
- O2 + 2-Oxoglutarate + Gibberellin A12 aldehyde => CO2 + Succinate + H+ + Gibberellin A12 (rxn54934)
Consumed in:
- O2 + 2-Oxoglutarate + Gibberellin A12 => CO2 + Succinate + Gibberellin A15 open lactone (rxn04195, EC 1.14.11.-, 1.14.11.12)
- Gibberellin A12 <=> Gibberellin A53 (rxn04202)
- Gibberellin A12 => Gibberellin A14 (rxn04206)
- O2 + H+ + Gibberellin A12 + NADH-P-OR-NOP <=> H2O + 16alpha, 17-epoxy GA12 + NAD-P-OR-NOP (rxn21760, EC 1.14.-.-)
- O2 + 2-Oxoglutarate + Gibberellin A12 => CO2 + Succinate + Gibberellin A14 (rxn24171, EC 1.14.11.-)
- NADPH + O2 + Gibberellin A12 => NADP + CO2 + 4 H+ + Gibberellin A9 (rxn24334, EC 1.14.-.-)
- O2 + 2-Oxoglutarate + Gibberellin A12 => CO2 + Succinate + GA110 (rxn25593, EC 1.14.11.-)
- O2 + 2 H+ + Gibberellin A12 => H2O + Gibberellin A53 (rxn26502)
- O2 + Gibberellin A12 <=> Gibberellin A53 (rxn30997)
- NADPH + O2 + H+ + Gibberellin A12 => H2O + NADP + 16alpha, 17-epoxy GA12 (rxn37067, EC 1.14.-.-)
- NADH + O2 + H+ + Gibberellin A12 => H2O + NAD + 16alpha, 17-epoxy GA12 (rxn37068, EC 1.14.-.-)
- O2 + Gibberellin A12 + Reduced flavin <=> H2O + H+ + Flavin + 16alpha, 17-epoxy GA12 (rxn41423)
- 4 O2 + Gibberellin A12 + 4 Reduced flavin <=> 6 H2O + CO2 + 3 H+ + Gibberellin A9 + 4 Flavin (rxn42306)
- O2 + Gibberellin A12 + Reduced flavin <=> H2O + H+ + Gibberellin A53 + Flavin (rxn42378)
- 3 O2 + 5 H+ + Gibberellin A12 + 4 reduced [2Fe-2S]-[ferredoxin] <=> 4 H2O + CO2 + gibberellin A9 + 4 oxidized [2Fe-2S]-[ferredoxin] (rxn48917)
- 3 O2 + 3 2-Oxoglutarate + Gibberellin A12 => H2O + 3 CO2 + 3 Succinate + H+ + GA25 (rxn54928)
- 3 O2 + 2 2-Oxoglutarate + H+ + Gibberellin A12 => 2 H2O + 3 CO2 + 2 Succinate + gibberellin A9 (rxn54929)
- O2 + 2 H+ + Gibberellin A12 + 2 reduced [2Fe-2S]-[ferredoxin] <=> H2O + Gibberellin A15 open lactone + 2 oxidized [2Fe-2S]-[ferredoxin] (rxn55079)